# ATP + D-Alanine + beta-O-GlcNAcylated WTA <=> AMP + Diphosphate + G13177
KEGG reaction R12873

Equation:
ATP + D-Alanine + beta-O-GlcNAcylated WTA <=> AMP + Diphosphate + G13177

Compounds:
- ATP (C00002, C10H16N5O13P3)
- Diphosphate (C00013, H4P2O7)
- AMP (C00020, C10H14N5O7P)
- D-Alanine (C00133, C3H7NO2)

Pathways:
- Teichoic acid biosynthesis (map00552)

Enzymes:
- D-alanine---poly(phosphoribitol) ligase (EC 6.1.1.13)

Orthologs:
- D-alanine--poly(phosphoribitol) ligase subunit 1 (dltA, K03367)
- membrane protein involved in D-alanine export (dltB, K03739)
- D-alanine transfer protein (dltD, K03740)
- D-alanine--poly(phosphoribitol) ligase subunit 2 (dltC, K14188)
